Luliconazole (JAN/USAN/INN)
KEGG drug D01980
Also called: Lulicon (TN); Luzu (TN)

## Properties
* Formula: C14H9Cl2N3S2
* Exact mass: 352.9615
* Mol weight: 354.28

## Efficacy
* Antifungal

## Diseases
* Interdigital tinea pedis
* Tinea cruris
* Tinea corporis

## Targets
* sterol 14alpha-demethylase

## Interactions
* CYP inhibition: CYP2B6, CYP2C8, CYP2C19, CYP3A4

## Class
* Antifungal
* DG01883  Imidazole antifungal
* Metabolizing enzyme inhibitor
* DG02892  CYP2B6 inhibitor
* DG01641  CYP2C8 inhibitor
* DG01933  CYP2C19 inhibitor
* DG02852  CYP3A/CYP3A4 inhibitor
* DG01522  CYP3A4 inhibitor

## Classification
* Anatomical Therapeutic Chemical (ATC) classification > D DERMATOLOGICALS > D01 ANTIFUNGALS FOR DERMATOLOGICAL USE > D01A ANTIFUNGALS FOR TOPICAL USE > D01AC Imidazole and triazole derivatives > D01AC18 Luliconazole
* USP drug classification > Dermatological Agents > Topical Anti-infectives > Antifungals, Dermatological > Luliconazole
* Therapeutic category of drugs in Japan > 2  Agents affecting individual organs > 26  Epidermides > 265  Antiparasitic dermatosis agents > 2655  Imidazoles
* Therapeutic category of drugs in Japan > 6  Agents against pathologic organisms and parasites > 62  Chemotherapeutics > 629  Miscellaneous > 6290  Miscellaneous
* Drug groups > Antifungal > DG01883  Imidazole antifungal
* Drug groups > Metabolizing enzyme inhibitor > DG02892  CYP2B6 inhibitor
* Drug groups > Metabolizing enzyme inhibitor > DG01641  CYP2C8 inhibitor
* Drug groups > Metabolizing enzyme inhibitor > DG01933  CYP2C19 inhibitor
* Drug groups > Metabolizing enzyme inhibitor > DG02852  CYP3A/CYP3A4 inhibitor > DG01522  CYP3A4 inhibitor
* Drug classes > Antifungal > DG01883  Imidazole antifungal
* Antimicrobials > Antifungals > Ergosterol biosynthesis inhibitor > Imidazole
* New drug approvals in the USA [br08319.html] > New molecular entities and new therapeutic biological products
* New drug approvals in Japan [br08318.html] > Drugs with new active ingredients
* New drug approvals in the USA, Europe and Japan [br08328.html] > Approval dates by FDA, EMA and PMDA
* Drug metabolizing enzymes and transporters [br08309.html] > Drug metabolizing enzymes

## Comment
* Imidazole derivative
* Treatment of fungal infections
* Same as: C13478
* Therapeutic category: 2655 6290
* ATC code: D01AC18
* Product: D01980<JP/US>

## Cross-references
* CAS: 187164-19-8
* PubChem: 7849042
* ChEBI: 34825
* LigandBox: D01980
* J-GLOBAL: J937.034J
